Npy2r (MGI:MGI:108418)
GO-CAM causal activity model. Organism: Mus musculus.

Annotated activities:
- Npy2r acts causally upstream of or within G protein-coupled receptor signaling pathway [mutant phenotype: PMID 24316073]
- Npy2r acts causally upstream of or within adenylate cyclase-inhibiting G protein-coupled receptor signaling pathway [direct assay: PMID 24316073]
- Npy2r has neuropeptide Y receptor activity [direct assay: PMID 10698177]
- Npy2r has peptide YY receptor activity [direct assay: PMID 10698177]
Other statements:
- Npy2r (located in cilium) [sequence orthology: PMID 28154160]
- Npy2r (located in non-motile cilium (part of arcuate nucleus)) [direct assay: PMID 24316073]